tris(2-carboxyethyl)phosphine
Rattus norvegicus, Comparative Toxicogenomics Database, MeSH C080938

Tris(2-carboxyethyl)phosphine results in decreased activity of protein:
- Slc34a1 (PMID 10926679)

Interactions in context:
- tris(2-carboxyethyl)phosphine promotes the reaction [AS3MT protein results in increased methylation of Arsenic] (PMID 15025511)
